Pathway: UMP biosynthesis via de novo pathway
Organism: Ruthia magnifica subsp. Calyptogena magnifica

Class: Pyrimidine metabolism

Sub-pathway: (S)-dihydroorotate from bicarbonate
Step 2 of 3: Aspartate carbamoyltransferase catalytic subunit, gene pyrB (Rmag_0045), UniProt A1AV91, EC 2.1.3.2
  carbamoyl phosphate + L-aspartate = N-carbamoyl-L-aspartate + phosphate + H(+) [RHEA:20013]
  Evidence for the pathway: by sequence model

Sub-pathway: UMP from orotate
Step 1 of 2: Orotate phosphoribosyltransferase, gene pyrE (Rmag_0995), UniProt A1AXP4, EC 2.4.2.10
  orotidine 5'-phosphate + diphosphate = orotate + 5-phospho-alpha-D-ribose 1-diphosphate [RHEA:10380]
  Cofactors: Mg(2+)
  Function: Catalyzes the transfer of a ribosyl phosphate group from 5-phosphoribose 1-diphosphate to orotate, leading to the formation of orotidine monophosphate (OMP).
  Evidence for the pathway: by sequence model
